Organism: Mus musculus
Source: CORUM
Cell line: COS cells
Purification: anti tag coimmunoprecipitation; cross-linking studies; molecular sieving
Reference: PMID 9670020

Subunits (1):
- Smad2 (SMAD family member 2): Mothers against decapentaplegic homolog 2

Complex: Smad2 homotrimer complex
Smad2 exists as monomer and forms homotrimers after phosphorylation by TGF-beta I receptor.
Functions: positive regulation of transcription, DNA-templated; transforming growth factor beta receptor signaling pathway
